ATP8B1, ATPase, aminophospholipid transporter, class I, type 8B, member 1 (Homo sapiens)
============================================================

Lipid-related gene in the LIPID MAPS Proteome Database (LMP000621). Gene ID 5205. UniProt O43520.

Synonyms: ATPIC; BRIC; FIC1; ICP1; PFIC; PFIC1
Alternate names: phospholipid-transporting ATPase IC; E1-E2 ATPase; ATPase, class I, type 8B, member 1; familial intrahepatic cholestasis type 1; probable phospholipid-transporting ATPase IC; P4-ATPase flippase complex alpha subunit ATP8B1
Map Location: 18q21.31
EC Number: 3.6.3.1
Summary: This gene encodes a member of the P-type cation transport ATPase family, which belongs to the subfamily of aminophospholipid-transporting ATPases. The aminophospholipid translocases transport phosphatidylserine and phosphatidylethanolamine from one side of a bilayer to another. Mutations in this gene may result in progressive familial intrahepatic cholestasis type 1 and in benign recurrent intrahepatic cholestasis. [provided by RefSeq, Jul 2008]
Catalytic Activity: ATP + H(2)O + phospholipid(Side 1) = ADP + phosphate + phospholipid(Side 2).
Disease: Cholestasis, benign recurrent intrahepatic, 1 (BRIC1) [MIM
Disease: Cholestasis of pregnancy, intrahepatic 1 (ICP1) [MIM
Disease: Cholestasis, progressive familial intrahepatic, 1 (PFIC1) [MIM
Function: Catalytic component of a P4-ATPase flippase complex which catalyzes the hydrolysis of ATP coupled to the transport of aminophospholipids from the outer to the inner leaflet of various membranes and ensures the maintenance of asymmetric distribution of phospholipids. Phospholipid translocation seems also to be implicated in vesicle formation and in uptake of lipid signaling molecules. May play a role in asymmetric distribution of phospholipids in the canicular membrane. May have a role in transport of bile acids into the canaliculus, uptake of bile acids from intestinal contents into intestinal mucosa or both. In cooperation with ABCB4 may be involved in establishing integrity of the canalicular membrane thus protecting hepatocytes from bile salts. Together with TMEM30A is involved in uptake of the synthetic drug alkylphospholipid perifosine. Involved in the microvillus formation in polarized epithelial cells; the function seems to be independent from its flippase activity. Required for the preservation of cochlear hair cells in the inner ear. May act as cardiolipin transporter during inflammatory injury. {ECO
Similarity: Belongs to the cation transport ATPase (P-type) (TC 3.A.3) family. Type IV subfamily.
Subcellular Location: Cell membrane; Multi-pass membrane protein. Apical cell membrane. Cell projection, stereocilium . Endoplasmic reticulum. Golgi apparatus. Note=Exit from the endoplasmic reticulum requires the presence of TMEM30A or TMEM30B. Localizes to apical membranes in epithelial cells.
Subunit: Component of a P4-ATPase flippase complex which consists of a catalytic alpha subunit and an accessory beta subunit (Probable). The probable flippase ATP8B1:TMEM30A complex can form an intermediate phosphoenzyme in vitro. Also interacts with beta subunit TMEM30B. {ECO
Tissue Specificity: Found in most tissues except brain and skeletal muscle. Most abundant in pancreas and small intestine.
Reactome pathways: Ion channel transport; Ion transport by P-type ATPases; Transmembrane transport of small molecules
GO function: ATP binding (IEA); cardiolipin binding (IEA); cation-transporting ATPase activity (IEA); magnesium ion binding (IEA); phospholipid-translocating ATPase activity (TAS)
GO process: bile acid and bile salt transport (NAS); bile acid metabolic process (IEA); drug transmembrane transport (IDA); inner ear receptor cell development (IEA); ion transmembrane transport (TAS); negative regulation of transcription, DNA-templated (IMP); phospholipid translocation (IDA); regulation of microvillus assembly (IMP); sensory perception of sound (IEA); transmembrane transport (TAS); vestibulocochlear nerve formation (IEA)
GO component: apical plasma membrane (IDA); brush border membrane (IEA); endoplasmic reticulum (IDA); Golgi apparatus (IDA); integral component of plasma membrane (NAS); plasma membrane (IDA); stereocilium (IEA)
Domains: ATPase_P-typ_transduc_dom_A; Cation_transp_P_typ_ATPase; HAD-like domain; P-type ATPase, cytoplasmic domain N; P-type ATPase, phosphorylation site; P-type ATPase, subfamily IV